arginine dependent acid resistance

Organism: Escherichia coli K-12 MG1655
Source: EcoCyc 27.1

Identifier: PWY0-1299
Pathway class: Acid Resistance
Linked pathways: agmatine -> arginine:agmatine antiport; L-arginine -> arginine:agmatine antiport
Evidence: experimental
References: PMID 8383109

Summary:
Enteric bacteria must be able to survive extremely acidic conditions in order pass through the stomachs of their hosts. E. coli contains acid resistance systems in order to maintain an internal pH of about 4.0 to 5.0 in a highly acidic environment with a pH of 2.0 to 2.5. Acid resistance system 3 (AR3) is the arginine-dependent acid resistance system which couples the transport activity of an arginine:agmatine antiporter, AdiC, with arginine decarboxylase, AdiA. AdiC functions by exchanging external arginine for internal agmatine. Arginine is imported into the cell through AdiC. Within the cell arginine is decarboxylated by AdiA to agmatine, releasing CO2 and replacing it with a proton. Agmatine is then exported through AdiC. This effectively consumes protons within the cytoplasm, raising the pH. An additional effect of the acid resistance systems that may be more important for survival is a reversal of the membrane potential such that a build-up of positive charges within the cell due to influx of protons and increased agmatine concentrations will counteract proton influx beyond a certain limit. ClC chloride channels provide a control mechanism to help maintain appropriate membrane potential by mediating chloride import coupled to proton export. AR2 is more efficient than AR3 or AR4 as a mediator of acid resistance at low pH. [PMID 15494746, 12964244]

Steps:
1. H+ + L-arginine => CO2 + agmatine (EC 4.1.1.19; ARGDECARBOX-RXN; location: periplasmic space (sensu Gram-negative Bacteria), cytosol)
   enzyme: arginine decarboxylase, degradative, encoded by adiA (b4117); cofactors: pyridoxal 5'-phosphate; inhibited by L-ornithine (competitive), spermidine (competitive), a ureido compound (competitive), L-lysine (competitive), a guanido compound (competitive); Km L-canavanine 1200 µM, L-arginine 650 µM; evidence: experimental, PMID 4870599. Note: In [PMID 4870599], the enzyme was purified from E. coli B.  2-norpyridoxal-P, omega-methylpyridoxal-P, and 6-methylpyridoxal-P can partially substitute for PLP [PMID 4870599].
   enzyme: arginine decarboxylase, encoded by speA (b2938); cofactors: pyridoxal 5'-phosphate, Mg2+; inhibited by 30S ribosomal subunit protein S20, 50S ribosomal subunit protein L34, α -allenylagmatine, α-monofluoromethylagmatine, α-monofluoromethylarginine, spermidine, α-difluoromethylarginine, putrescine (competitive), α -ethynylagmatine, (E)-α-monofluoromethyldehydroarginine; Km L-arginine 30 µM; evidence: experimental, PMID 4571773, 5330264, 8088419, 7539334, 19603287, 32155745. Note: The enzyme described in [PMID 4571773] was purified from an E. coli strain called UW 44. The enzyme described in [PMID 3297044] was purified from E. coli W.  Putrescine is a competitive inhibitor with respect to both Mg2+ and arginine [PMID 4571773].

Genes (2): adiA, speA
